MT2 receptor
Class: G protein-coupled receptor
Family: Melatonin receptors
Genes: human MTNR1B; mouse Mtnr1b; rat Mtnr1b

Ligands:
Endogenous: melatonin (agonist, full agonist; pKi 9.4-9.8; human; PMID 12764576, 9089668, 2991499)
Approved drug: agomelatine (agonist, full agonist, non-selective; pKi 9.9-10.5; human; PMID 12764576, 9618428)
Approved drug: ramelteon (agonist, full agonist, non-selective; pKi 10.0; human; PMID 15695169, 21182402)
Approved drug: tasimelteon (agonist, full agonist, non-selective; pKi 10.2; human; PMID 19054552)
2-[125I]melatonin (agonist, full agonist; pKd 9.7-10.0; human; PMID 12764576, 9089668)
2-iodo-melatonin (agonist, full agonist; pKi 9.7-10.3; human; PMID 12764576, 9089668, 9618428, 2991499)
5-methoxy-luzindole (agonist, partial agonist, selective; pKi 9.6; human; PMID 9089668)
6-Cl-MLT (agonist, full agonist; pKi 9.4-9.8; human; PMID 12764576, 9089668, 9618428, 2991499)
6-hydroxymelatonin (agonist, full agonist; pKi 8.3-8.8; human; PMID 10696085, 9089668, 2991499)
BOMPPA (agonist, full agonist; pKi 9.5; human; PMID 23228808)
CIFEA (agonist, full agonist; pKi 10.9; human; PMID 21473625)
EFPPEA (agonist, full agonist; pKi 9.4; human; PMID 21568291)
GR 128107 (agonist, partial agonist; pKi 8.6-9.1; human; PMID 9089668, 10205014)
GR 196429 (agonist, full agonist; pKi 9.7-9.8; human; PMID 10696085, 9618428)
ICOA-13 (agonist, full agonist; pKi 5.5; human; PMID 28493341)
IIK7 (agonist, full agonist; pKi 10.3; mouse; PMID 24106342)
IIK7 (agonist, full agonist, selective; pKi 10.3; human; PMID 10737738, 10420436)
LY 156735 (agonist, full agonist; pKi 10.4; human; PMID 15302228)
PBI-8192 (agonist, selective; pKd 7.3; human; PMID 35983281)
S22153 (agonist, partial agonist; pKi 8.1-8.2; human; PMID 12764576)
S24014 (agonist, partial agonist; pKi 9.6; human; PMID 12764576)
S24773 (agonist, partial agonist; pKi 9.3-9.6; human; PMID 12764576)
S26284 (agonist, partial agonist; pKi 6.8-7.2; human; PMID 12764576)
UCM 765 (agonist, full agonist; pKi 10.2; human; PMID 18052314)
UCM 793 (agonist, full agonist; pKi 9.2; human; PMID 18052314)
UCM1014 (agonist, full agonist, selective; pKi 12.0; human; PMID 26334942)
UCM1341 (agonist; pKi 8.8; human; PMID 30126274)
UCSF3384 (agonist, inverse agonist; pEC50 6.2; human; PMID 32040955)
UCSF4226 (agonist; pEC50 8.1; human; PMID 32040955)
UCSF7447 (agonist, inverse agonist; pEC50 6.0; human; PMID 32040955)
[125I]DIV880 (agonist, partial agonist, selective; pKd 10.3; human; PMID 23698757, 26759496)
[125I]DIV880 (agonist, partial agonist; pKd 9.7; human; PMID 23698757)
[125I]S70254 (agonist, partial agonist, selective; pKd 11.0; human; PMID 23698757, 26759496)
[125I]S70254 (agonist, partial agonist; pKd 9.6; human; PMID 23698757)
[125I]SD6 (agonist, full agonist, non-selective; pKd 10.2; human; PMID 23698757, 26759496)
[125I]SD6 (agonist, full agonist; pKd 10.2; human; PMID 23698757)
[3H]melatonin (agonist, full agonist; pKd 9.0-9.6; human; PMID 10696085)
isoamyl-agomelatine (agonist, partial agonist; pKi 11.0; human; PMID 22301214)
(hydroxymethylphenyl)agomelatine (antagonist; pKi 9.4; human; PMID 18778943)
2-(indolin-1yl)-melatonin (antagonist; pKi 8.9; human; PMID 19193160)
4P-PDOT (antagonist, selective; pKi 8.8-9.4; human; PMID 12764576, 9089668, 9737724)
5-HEAT (antagonist; pKi 7.1; human; PMID 11068946)
DH97 (antagonist, selective; pKi 8.0; human; PMID 9840420)
K185 (antagonist, selective; pKi 9.3; human; PMID 10737738, 10420436)
S20928 (antagonist; pKi 7.1-7.2; human; PMID 12764576)
S26131 (antagonist; pKi 6.8-7.0; human; PMID 12764576)
UCM 454 (antagonist; pKi 8.1; human; PMID 15943478)
UCM 549 (antagonist; pKi 8.9-9.2; human; PMID 15293992, 17907131)
UCM 724 (antagonist; pKi 8.0; human; PMID 15293992)
luzindole (antagonist; pKi 7.6-8.1; human; PMID 10696085, 12764576, 9089668, 9737724, 2843633)